Pathway figure: The TGFB signaling pathway and the interaction between lncRNAs and the pathway
Paper: Long noncoding RNAs: fine-tuners hidden in the cancer signaling network. Shanshan Zhao, et al. Cell Death Discov. 2021;7:283. PMC8505617, F6
Candidate Homo sapiens genes, from OCR of the figure and alias matching: TGFBR2, SMAD2, SMAD3, TF, SMAD4, TGFBR1, TGFB2-AS1

Caption: TGF-β ligands bind to TGF-β type II receptors (TGFBR2), subsequently recruiting and phosphorylating TGF-β type I (TGFBR1). The phosphorylated TGFBR1 phosphorylates the signaling proteins SMAD2 and SMAD3. Following phosphorylation, they form a complex with SMAD4. The complex translocates to the nucleus and regulates downstream gene expression. Inhibitors, termed I-SMADs, attach directly to TGFBR1 and intercept the phosphorylation of SMADs or hinder the formation of the SMAD2, 3/SMAD-4 complex.
